Organism: Pseudomonas aeruginosa PAO1
General function: Involved in catalytic activity
Specific function: The alpha subunit is responsible for the aldol cleavage of indoleglycerol phosphate to indole and glyceraldehyde 3- phosphate

Pathways:
Glycine, serine and threonine metabolism (pae00260); Metabolic pathways (pae01100); Phenylalanine, tyrosine and tryptophan biosynthesis (pae00400); Tryptophan metabolism (pae00380)

Reactions:
(1S,2R)-1-C-(indol-3-yl)glycerol 3-phosphate => D-Glyceraldehyde 3-phosphate + Indole

Metabolites:
(1S,2R)-1-C-(indol-3-yl)glycerol 3-phosphate; D-Glyceraldehyde 3-phosphate; Indole; Indoleglycerol phosphate; L-Serine; L-Tryptophan; Water

Gene Ontology:
Function: carbon-oxygen lyase activity; catalytic activity; hydro-lyase activity; lyase activity; tryptophan synthase activity
Process: cellular amino acid and derivative metabolic process; cellular amino acid derivative metabolic process; cellular biogenic amine metabolic process; cellular metabolic process; indolalkylamine metabolic process; metabolic process; tryptophan metabolic process

Protein: Tryptophan synthase alpha chain (trpA, PA0035)